# ATP-binding cassette sub-family G member 2 (ABCG2, UniProt Q9UNQ0)

Organism: Homo sapiens

## Transport
Paclitaxel: Cytosol => Extracellular Space; transporter in Cell Membrane
Docetaxel: Cytosol => Extracellular Space; transporter in Cell Membrane
Erlotinib: Cytosol <=> Extracellular Space; transporter in Cell Membrane
Mycophenolic acid glucuronide: Intestine, Epithelial Cell, Cytosol => Blood Vessel; transporter in Intestine, Epithelial Cell, Cell Membrane
Doxorubicin: Cytoplasm => Extracellular Space; transporter in Cell Membrane
Lamivudine: Cytoplasm => Extracellular Space; Lamivudine-monophosphate: Cytoplasm => Extracellular Space; transporter in Cell Membrane
SN-38: Liver, Cytoplasm => Extracellular Space; transporter in Liver, Hepatocyte, Cell Membrane
Zidovudine: Cytoplasm => Extracellular Space; Zidovudine monophosphate: Cytoplasm => Extracellular Space (Active); transporter in Cell Membrane
Paclitaxel [Cytoplasm] + Water [Cytoplasm] + Adenosine triphosphate [Cytoplasm] => Paclitaxel [Extracellular Space] + Phosphorus [Cytoplasm] + Adenosine diphosphate [Cytoplasm]; enzyme in Cell Membrane
Docetaxel [Cytoplasm] + Water [Cytoplasm] + Adenosine triphosphate [Cytoplasm] => Docetaxel [Extracellular Space] + Phosphate [Cytoplasm] + Adenosine diphosphate [Cytoplasm]; enzyme in Cell Membrane
SN-38 [Liver, Cytoplasm] + Water [Liver, Cytoplasm] + Adenosine triphosphate [Liver, Cytoplasm] => SN-38 [Extracellular Space] + Phosphate [Liver, Cytoplasm] + Adenosine diphosphate [Liver, Cytoplasm]; enzyme in Liver, Hepatocyte, Cell Membrane
Erlotinib [Cell Membrane] + Water [Cytoplasm] + Adenosine triphosphate [Cytoplasm] <=> Erlotinib [Cell Membrane] + Phosphate [Cytoplasm] + Adenosine diphosphate [Cytoplasm]; enzyme in Cell Membrane
Paracetamol sulfate [Liver, Cytoplasm] + Water [Liver, Cytoplasm] + Adenosine triphosphate [Liver, Cytoplasm] => Paracetamol sulfate [Extracellular Space] + Phosphate [Liver, Cytoplasm] + Adenosine diphosphate [Liver, Cytoplasm]; enzyme in Liver, Hepatocyte, Cell Membrane
Acetaminophen glucuronide [Liver, Cytoplasm] + Water [Liver, Cytoplasm] + Adenosine triphosphate [Liver, Cytoplasm] => Acetaminophen glucuronide [Extracellular Space] + Phosphate [Liver, Cytoplasm] + Adenosine diphosphate [Liver, Cytoplasm]; enzyme in Liver, Hepatocyte, Cell Membrane
Mycophenolic acid glucuronide [Liver, Cytoplasm] + Water [Liver, Cytoplasm] + Adenosine triphosphate [Liver, Cytoplasm] => Mycophenolic acid glucuronide [Extracellular Space] + Phosphate [Liver, Cytoplasm] + Adenosine diphosphate [Liver, Cytoplasm]; enzyme in Liver, Hepatocyte, Cell Membrane
Doxorubicin [Liver, Cytoplasm] + Water [Liver, Cytoplasm] + Adenosine triphosphate [Liver, Cytoplasm] => Doxorubicin [Extracellular Space] + Phosphate [Liver, Cytoplasm] + Adenosine diphosphate [Liver, Cytoplasm]; enzyme in Liver, Hepatocyte, Cell Membrane
Lamivudine [Cytoplasm] + Water [Cytoplasm] + Adenosine triphosphate [Cytoplasm] => Lamivudine [Extracellular Space] + Phosphate [Cytoplasm] + Adenosine diphosphate [Cytoplasm]; enzyme in Cell Membrane
Lamivudine-monophosphate [Cytoplasm] + Water [Cytoplasm] + Adenosine triphosphate [Cytoplasm] => Lamivudine-monophosphate [Extracellular Space] + Phosphate [Cytoplasm] + Adenosine diphosphate [Cytoplasm]; enzyme in Cytoplasm

## Function
Xenobiotic transporter that may play an important role in the exclusion of xenobiotics from the brain. May be involved in brain-to-blood efflux. Appears to play a major role in the multidrug resistance phenotype of several cancer cell lines. When overexpressed, the transfected cells become resistant to mitoxantrone, daunorubicin and doxorubicin, display diminished intracellular accumulation of daunorubicin, and manifest an ATP- dependent increase in the efflux of rhodamine 123